Comparison of the shrimp IMD pathways (A) and Drosophila IMD pathways (B) and Human TNFR signaling (C)
The Two NF-κB Pathways Regulating Bacterial and WSSV Infection of Shrimp. Chaozheng Li, et al. Front Immunol. 2019;10:1785. PMC6683665, Figure 4

Comparison of the shrimp IMD pathways (A) and Drosophila IMD pathways (B) and Human TNFR signaling (C). Homologies between signaling components are depicted by similar shapes and colors. Shrimp and Drosophila IMD pathway-signaling events resemble the Human tumor necrosis factor receptor (TNFR) signaling pathway. In shrimp, some pivotal components of the IMD pathway, such as the receptors, DREDD, and FADD, are still unknown. Similar to Drosophila, pathogen challenges can initiate intracellular signaling events involving IMD, TAB2, and TAK1, which in turn induce the activation of MAPK-AP-1 and IKK-Relish branches. The activation of Relish is required to be phosphorylated by the IKK complex and is cleaved by unknown factors in shrimp. In the MAPK-AP-1 branch of shrimp IMD pathways, the signaling cascade is more similar to that of Human than that of Drosophila, as manifested by the finding that shrimp p38 can be phosphorylated by MKK4, but Drosophila p38 cannot. In shrimp, activation of both of the two branches of IMD pathways can induce the expression of AMPs that confer protection from Gram-negative and Gram-positive bacterial infection.

Possible Homo sapiens genes, matched automatically to the figure's text: TAB2, FADD, TRADD, TAB3
